Automatic matches of the figure's words to Homo sapiens gene names (unchecked): TNF, LTA, SHE, TRA, AMH, BAD, CRK

Caption: Differentially regulated genes (highlighted in red) in (A) Cytokine‐Cytokine Receptor Interactions and (B) Chemokine Signalling based on KEGG pathways in unstable plaques of atherosclerosis patients
Paper: Dysregulated Sheddase Signalling as a Molecular Driver of Plaque Instability Revealed by Integrative Transcriptomics. Alaa G. Alahmadi, et al. J Cell Mol Med. 2026 Apr;30(8). PMC13109717, F4
Pathway figure: Dysregulated Sheddase Signalling as a Molecular Driver of Plaque Instability Revealed by Integrative Transcriptomics
